SynGO synapse annotation of Ghsr
GO-CAM causal activity model. Organism: Rattus norvegicus.
Rationale: Ghrelin is a peptide that acts on the GHS-R1a receptor in hippocampal neurons to induce synaptic potentiation. Fig.1: "Action of ghrelin on CA1 synaptic transmission. " Fig.2: "Pharmacological characterisation of the action of ghrelin on excitatory transmission in the CA1 hippocampal area. " - "We then verified that the ghrelin-induced potentiation occurred via the activation of GHS-R1a. For this, the effect of JMV2959, a selective GHS-R1a antagonist, was tested at a concentration which blocked the biological responses elicited by 10 nm ghrelin (Moulin et al., 2013). In the presence of JMV2959 (100 nm), the effect of ghrelin (10 nm) was completely blocked (F1,4372 = 1219, P < 0.001 when comparing ghrelin responses either in the absence or the presence of JMV2959; Figs 1A and 2A, respectively)." Fig.6: "Modulation of AMPA and NMDA receptor-mediated [Ca2+]i rises by JMV1843."- "As we found that GHS-R1a stimulation produced a strong potentiation of the glutamatergic AMPA receptor-mediated synaptic transmission in hippocampal slices, probably via postsynaptic mechanisms, we next evaluated whether GHS-R1a could directly modulate the activity of ionotropic glutamate receptors, i.e. AMPA/KA and NMDA receptors...This confirmed that ghrelin could modulate synaptic transmission by potentiating AMPA/KA receptor-associated physiological responses independently of NMDA receptor activation.". Experimental description: "Hippocampal slices (300 μm) were obtained from male Sprague-Dawley rats"
Gene products: Ghsr

Annotated activities:
1. activity of Ghsr [cell-based assay, field potential recording, genetically encoded fluorescent electrophysiology assay, pharmacological assay: PMID 26153524]
   part of: postsynaptic modulation of chemical synaptic transmission (occurs in Schaffer collateral - CA1 synapse) [PMID 26153524]
2. activity of Ghsr [cell-based assay, field potential recording, genetically encoded fluorescent electrophysiology assay, pharmacological assay: PMID 26153524]
   part of: postsynaptic modulation of chemical synaptic transmission (occurs in glutamatergic synapse (part of hippocampal formation)) [PMID 26153524]